Reaction: long-chain-aldehyde:NADP+ oxidoreductase (protein thioester-forming)
KEGG reaction R10549

## Equation
Long-chain aldehyde + [Protein]-L-cysteine + NADP+ <=> [Protein]-S-(long-chain-acyl)-L-cysteine + NADPH + H+

## Compounds
  NADPH (C00005, C21H30N7O17P3)
  NADP+ (C00006, C21H29N7O17P3)
  H+ (C00080, H)
  Long-chain aldehyde (C00609, C3H5OR)
  [Protein]-L-cysteine (C02743, C4H6N2O2SR2)
  [Protein]-S-(long-chain-acyl)-L-cysteine (C03371, C7H9N2O3SR3)

## Substrate-product pairs
  NADPH / NADP+ (RC00001)
  [Protein]-L-cysteine / [Protein]-S-(long-chain-acyl)-L-cysteine (RC00004)
  Long-chain aldehyde / [Protein]-S-(long-chain-acyl)-L-cysteine (RC00184)

## Enzymes
  long-chain acyl-protein thioester reductase (EC 1.2.1.50)

## Orthologs
  long-chain-fatty-acyl-CoA reductase (luxC, K03400)
